A compound

Properties:
  Formula: C21H30O5
  Exact mass: 362.2093
  Mol weight: 362.46

Classification:
  Phytochemical compounds > Polyketides > Others > Phloroglucinols

This compound is Humulone.
KEGG compound C10695

Cross-references:
  CAS: 23510-81-8
  PubChem: 12878
  ChEBI: 5769
  KNApSAcK: C00002697
  J-GLOBAL: J167.391B
